MNXR180245: TR_met622_c_m

Reaction: 3-dehydro-6-deoxoteasterone [side 1] = 3-dehydro-6-deoxoteasterone [side 2]
Mass and charge balanced. Transport between compartments.

The same reaction in each source database:
- ModelSEED rxn32959 (TR_met622_c_m): 3-Dehydro-6-deoxoteasterone [inside] = 3-Dehydro-6-deoxoteasterone [outside]
